RHEA:13213: succinate-semialdehyde dehydrogenase [NAD(P)(+)]

Enzyme classification: EC 1.2.1.16, succinate-semialdehyde dehydrogenase [NAD(P)(+)]; EC 1.2.1.79, succinate-semialdehyde dehydrogenase (NADP(+))
Equation: succinate semialdehyde + NADP(+) + H2O = succinate + NADPH + 2 H(+)
Left side:
- succinate semialdehyde [4-oxobutanoate]: CHEBI:57706; formula C4H5O3, charge -1; SMILES O=CCCC(=O)[O-]
- NADP(+) [NADP(3−)]: CHEBI:58349; formula C21H25N7O17P3, charge -3; SMILES NC(=O)c1ccc[n+]([C@@H]2O[C@H](COP(=O)([O-])OP(=O)([O-])OC[C@H]3O[C@@H](n4cnc5c(N)ncnc54)[C@H](OP(=O)([O-])[O-])[C@@H]3O)[C@@H](O)[C@H]2O)c1
- H2O [water]: CHEBI:15377; formula H2O, charge 0; SMILES O
Right side:
- succinate [succinate(2−)]: CHEBI:30031; formula C4H4O4, charge -2; SMILES O=C([O-])CCC(=O)[O-]
- NADPH [NADPH(4−)]: CHEBI:57783; formula C21H26N7O17P3, charge -4; SMILES NC(=O)C1=CN([C@@H]2O[C@H](COP(=O)([O-])OP(=O)([O-])OC[C@H]3O[C@@H](n4cnc5c(N)ncnc54)[C@H](OP(=O)([O-])[O-])[C@@H]3O)[C@@H](O)[C@H]2O)C=CC1
- 2 x H(+) [hydron]: CHEBI:15378; formula H, charge 1; SMILES [H+]
Reaction SMILES (left to right): O=CCCC(=O)[O-].NC(=O)C1=CC=C[N+]([C@@H]2O[C@H](COP(=O)([O-])OP(=O)([O-])OC[C@H]3O[C@@H](N4C=NC5=C4N=CN=C5N)[C@H](OP(=O)([O-])[O-])[C@@H]3O)[C@@H](O)[C@H]2O)=C1.[H]O[H]>>O=C([O-])CCC(=O)[O-].NC(=O)C1=CN([C@@H]2O[C@H](COP(=O)([O-])OP(=O)([O-])OC[C@H]3O[C@@H](N4C=NC5=C4N=CN=C5N)[C@H](OP(=O)([O-])[O-])[C@@H]3O)[C@@H](O)[C@H]2O)C=CC1.[H+].[H+]
Status: approved, chemically balanced.
Gene Ontology function: GO:0036243 succinate-semialdehyde dehydrogenase (NADP+) activity
Cross-references: MetaCyc RXN0-5293; EcoCyc SUCCSEMIALDDEHYDROG-RXN; MetaCyc SUCCSEMIALDDEHYDROG-RXN; KEGG R00714
Specific form of: an aldehyde + NADP(+) + H2O = a carboxylate + NADPH + 2 H(+) (RHEA:11888)

Enzymes curated in Swiss-Prot (26 proteins, 18 organisms):
- Escherichia coli (strain K12): gabD, Succinate-semialdehyde dehydrogenase [NADP(+)] GabD (P25526; physiological direction left-to-right; experimental; PMID:20174634); sad, Succinate semialdehyde dehydrogenase [NAD(P)+] Sad (P76149; experimental; PMID:17873044)
- Mycobacterium tuberculosis (strain ATCC 25618 / H37Rv): gabD2, Putative succinate-semialdehyde dehydrogenase [NADP(+)] 2 (P9WNX7; experimental; PMID:16027371); gabD1, Succinate-semialdehyde dehydrogenase [NADP(+)] 1 (P9WNX9; experimental; PMID:16027371)
- Paenarthrobacter nicotinovorans (Arthrobacter nicotinovorans): sad, Succinate-semialdehyde dehydrogenase (Q8GAI8; experimental; PMID:16689938)
- Saccharomyces cerevisiae (strain ATCC 204508 / S288c) (Baker's yeast): UGA2, Succinate-semialdehyde dehydrogenase [NADP(+)] (P38067; experimental; PMID:25092794)
- Bacillus subtilis (strain 168): gabD, Succinate-semialdehyde dehydrogenase [NADP(+)] (P94428)
- Deinococcus radiodurans (strain ATCC 13939 / DSM 20539 / JCM 16871 / CCUG 27074 / LMG 4051 / NBRC 15346 / NCIMB 9279 / VKM B-1422 / R1): ssdA, Succinate-semialdehyde dehydrogenase [NADP(+)] (O32507)
- Mycobacterium avium (strain 104): gabD1, Succinate-semialdehyde dehydrogenase [NADP(+)] (A0QMB9)
- Mycobacterium bovis (strain ATCC BAA-935 / AF2122/97): gabD2, Putative succinate-semialdehyde dehydrogenase [NADP(+)] 2 (Q7TZP3); gabD1, Succinate-semialdehyde dehydrogenase [NADP(+)] 1 (Q7U2I0)
- Mycobacterium bovis (strain BCG / Pasteur 1173P2): gabD1, Succinate-semialdehyde dehydrogenase [NADP(+)] 1 (A1KF54); gabD2, Putative succinate-semialdehyde dehydrogenase [NADP(+)] 2 (A1KJE8)
- Mycobacterium leprae (strain TN): gabD1, Succinate-semialdehyde dehydrogenase [NADP(+)] (O69497)
- Mycobacterium tuberculosis (strain ATCC 25177 / H37Ra): gabD1, Succinate-semialdehyde dehydrogenase [NADP(+)] 1 (A5TYV9); gabD2, Putative succinate-semialdehyde dehydrogenase [NADP(+)] 2 (A5U390)
- Mycobacterium tuberculosis (strain CDC 1551 / Oshkosh): gabD2, Putative succinate-semialdehyde dehydrogenase [NADP(+)] 2 (P9WNX6); gabD1, Succinate-semialdehyde dehydrogenase [NADP(+)] 1 (P9WNX8)
- Mycobacterium ulcerans (strain Agy99): gabD1, Succinate-semialdehyde dehydrogenase [NADP(+)] 1 (A0PN13); gabD2, Putative succinate-semialdehyde dehydrogenase [NADP(+)] 2 (A0PST9)
- Mycolicibacterium paratuberculosis (strain ATCC BAA-968 / K-10) (Mycobacterium paratuberculosis): gabD1, Succinate-semialdehyde dehydrogenase [NADP(+)] (Q73TP5)
- Mycolicibacterium smegmatis (strain ATCC 700084 / mc(2)155) (Mycobacterium smegmatis): gabD2, Putative succinate-semialdehyde dehydrogenase [NADP(+)] (A0R4Q0)
- Schizosaccharomyces pombe (strain 972 / ATCC 24843) (Fission yeast): ssd1, Succinate-semialdehyde dehydrogenase [NADP(+)] 1 (Q9US47; by similarity); ssd2, Succinate-semialdehyde dehydrogenase [NADP(+)] 2 (Q9UTM8; by similarity)
- Sinorhizobium fredii (strain NBRC 101917 / NGR234): gabD, Probable succinate-semialdehyde dehydrogenase [NADP(+)] (P55653)
- Synechocystis sp. (strain ATCC 27184 / PCC 6803 / Kazusa): gabD, Probable succinate-semialdehyde dehydrogenase [NADP(+)] (Q55585)

Literature: PMID:18474219, PMID:16689938, PMID:2254272, PMID:17873044
